Curated chemical-gene interactions, Comparative Toxicogenomics Database (part 47 of 50)
Organism: Mus musculus

- Thalidomide inhibits the reaction [the compound results in increased positive regulation of nitric oxide biosynthetic process], in Macrophages, Cells, Cultured (PMID 26051520)
- Thioctic Acid inhibits the reaction [the compound affects positive regulation of nitric oxide biosynthetic process], in Macrophages, Cell Line (PMID 15453632)
- zinc protoporphyrin inhibits the reaction [5-hydroxy-3,6,7,8,3',4'-hexamethoxyflavone inhibits the reaction [the compound results in increased positive regulation of nitric oxide biosynthetic process]], in Microglia, Cell Line (PMID 23542513)
- Arsenic Trioxide inhibits the reaction [the compound results in increased positive regulation of nitric oxide mediated signal transduction], in Cells, Cultured (PMID 23106696)
- Arsenic Trioxide inhibits the reaction [the compound results in increased positive regulation of nitric oxide mediated signal transduction], in Macrophages (PMID 23106696)
- the compound results in increased positive regulation of nitric oxide mediated signal transduction, in Macrophages (PMID 23106696)
- the compound results in increased positive regulation of nitric oxide mediated signal transduction, in Cells, Cultured (PMID 23106696)
- 3-methylquercetin inhibits the reaction [the compound affects positive regulation of nitric-oxide synthase activity], in Macrophages, Cell Line, Tumor (PMID 23774260)
- the compound affects positive regulation of nitric-oxide synthase activity, in Macrophages, Cell Line, Tumor (PMID 23774260)
- ent-1,3,6,11-tetrahydroxykaur-16-ene-15-one 3,11-diacetate inhibits the reaction [the compound results in increased positive regulation of nitric-oxide synthase biosynthetic process], in Macrophages, Cell Line, Transformed (PMID 17541474)
- the compound results in increased positive regulation of nitric-oxide synthase biosynthetic process, in Macrophages, Cell Line, Transformed (PMID 17541474)
- [Adenosine Triphosphate co-treated with the compound] results in increased positive regulation of NLRP3 inflammasome complex assembly, in Cells, Cultured (PMID 23430110)
- Ibuprofen inhibits the reaction [[the compound co-treated with Adenosine Triphosphate] results in increased positive regulation of NLRP3 inflammasome complex assembly], in Macrophages, Peritoneal, Cells, Cultured (PMID 36088791)
- KCNJ10 protein promotes the reaction [the compound results in increased positive regulation of NLRP3 inflammasome complex assembly], in Hippocampus (PMID 34474083)
- leojaponin inhibits the reaction [[the compound co-treated with Adenosine Triphosphate] results in increased positive regulation of NLRP3 inflammasome complex assembly], in Cell Line (PMID 34118343)
- leojaponin inhibits the reaction [[the compound co-treated with Uric Acid] results in increased positive regulation of NLRP3 inflammasome complex assembly], in Cell Line (PMID 34118343)
- leojaponin inhibits the reaction [[Nigericin co-treated with the compound] results in increased positive regulation of NLRP3 inflammasome complex assembly], in Cell Line (PMID 34118343)
- [the compound co-treated with Adenosine Triphosphate] results in increased positive regulation of NLRP3 inflammasome complex assembly, in Macrophages, Peritoneal, Cells, Cultured (PMID 36088791)
- [the compound co-treated with Adenosine Triphosphate] results in increased positive regulation of NLRP3 inflammasome complex assembly, in Cell Line (PMID 34118343)
- [the compound co-treated with nickel chloride] results in increased positive regulation of NLRP3 inflammasome complex assembly, in Bone Marrow, Macrophages, Cell Line, Transformed (PMID 24158569)
- [the compound co-treated with Uric Acid] results in increased positive regulation of NLRP3 inflammasome complex assembly, in Cell Line (PMID 34118343)
- the compound results in increased positive regulation of NLRP3 inflammasome complex assembly, in Hippocampus (PMID 34474083)
- Memantine inhibits the reaction [the compound results in increased positive regulation of NLRP3 inflammasome complex assembly], in Hippocampus (PMID 34474083)
- N-(1,2,3,5,6,7-hexahydro-S-indacen-4-ylcarbamoyl)-4-(2-hydroxy-2-propanyl)-2-furansulfonamide inhibits the reaction [[the compound co-treated with Adenosine Triphosphate] results in increased positive regulation of NLRP3 inflammasome complex assembly], in Macrophages, Peritoneal, Cells, Cultured (PMID 36088791)
- [Nigericin co-treated with the compound] results in increased positive regulation of NLRP3 inflammasome complex assembly, in Cell Line (PMID 34118343)
- PML protein promotes the reaction [[Adenosine Triphosphate co-treated with the compound] results in increased positive regulation of NLRP3 inflammasome complex assembly], in Cells, Cultured (PMID 23430110)
- prim-O-glucosylcimifugin inhibits the reaction [[the compound co-treated with Adenosine Triphosphate] results in increased positive regulation of NLRP3 inflammasome complex assembly], in Macrophages, Peritoneal, Cells, Cultured (PMID 36088791)
- caryophyllene inhibits the reaction [[the compound co-treated with Dietary Fats] results in increased positive regulation of organ growth], in Liver (PMID 28624443)
- [the compound co-treated with Dietary Fats] results in increased positive regulation of organ growth, in Liver (PMID 28624443)
- harpagoside inhibits the reaction [the compound results in increased positive regulation of osteoclast differentiation], in Femur (PMID 26308264)
- the compound results in increased positive regulation of osteoclast differentiation, in Femur (PMID 26308264)
- the compound results in increased positive regulation of oxidative stress-induced neuron death, in Neurons, Microglia, Cells, Cultured (PMID 23000519)
- the compound results in increased positive regulation of oxidative stress-induced neuron death, in Brain, Neurons, Microglia (PMID 23000519)
- protosappanin A inhibits the reaction [the compound results in increased positive regulation of oxidative stress-induced neuron death], in Neurons, Microglia, Cells, Cultured (PMID 23000519)
- protosappanin A inhibits the reaction [the compound results in increased positive regulation of oxidative stress-induced neuron death], in Brain, Neurons, Microglia (PMID 23000519)
- 2'-hydroxyflavanone inhibits the reaction [the compound results in increased positive regulation of p38MAPK cascade], in RAW 264.7 Cells (PMID 32800949)
- [Acetylcysteine results in decreased abundance of Reactive Oxygen Species] inhibits the reaction [the compound promotes the reaction [Polystyrenes results in increased positive regulation of p38MAPK cascade]], in RAW 264.7 Cells (PMID 35833596)
- [Acetylcysteine results in decreased abundance of Reactive Oxygen Species] inhibits the reaction [Polystyrenes promotes the reaction [the compound results in increased positive regulation of p38MAPK cascade]], in RAW 264.7 Cells (PMID 35833596)
- coagulin-L inhibits the reaction [the compound results in increased positive regulation of p38MAPK cascade], in Aorta (PMID 27568862)
- coagulin-L inhibits the reaction [the compound results in increased positive regulation of p38MAPK cascade], in Macrophages, Cell Line (PMID 27568862)
- Cryptoxanthins inhibits the reaction [the compound results in increased positive regulation of p38MAPK cascade], in Sertoli Cells, Cells, Cultured (PMID 26686910)
- Dexamethasone inhibits the reaction [the compound results in increased positive regulation of p38MAPK cascade], in Aorta (PMID 27568862)
- Dexamethasone inhibits the reaction [the compound results in increased positive regulation of p38MAPK cascade], in Macrophages, Cell Line (PMID 27568862)
- Dexamethasone inhibits the reaction [the compound results in increased positive regulation of p38MAPK cascade], in Lung (PMID 35616142)
- flavokawain A inhibits the reaction [the compound affects positive regulation of p38MAPK cascade], in Macrophages, Cell Line, Tumor (PMID 23727179)
- fucoxanthin inhibits the reaction [the compound results in increased positive regulation of p38MAPK cascade], in Lung (PMID 35616142)
- ginsenoside Re inhibits the reaction [the compound results in increased positive regulation of p38MAPK cascade], in Microglia, Cell Line (PMID 23102375)
- licochalcone B analog inhibits the reaction [the compound results in increased positive regulation of p38MAPK cascade], in Blood, Macrophages, Cell Line, Transformed (PMID 25451593)
- the compound affects positive regulation of p38MAPK cascade, in Macrophages, Cell Line, Tumor (PMID 23727179)
- the compound affects positive regulation of p38MAPK cascade, in Macrophages, Cell Line (PMID 22925919)
- [the compound co-treated with IFNG protein] results in increased positive regulation of p38MAPK cascade, in Microglia, Cell Line, Transformed (PMID 23362215)
- the compound promotes the reaction [Polystyrenes results in increased positive regulation of p38MAPK cascade], in Spleen (PMID 35833596)
- the compound results in increased positive regulation of p38MAPK cascade, in Microglia, Cell Line (PMID 23102375)
- the compound results in increased positive regulation of p38MAPK cascade, in Cells, Cultured (PMID 24626144)
- the compound results in increased positive regulation of p38MAPK cascade, in Blood, Macrophages, Cell Line, Transformed (PMID 25451593)
- the compound results in increased positive regulation of p38MAPK cascade, in Blood, Macrophages, Cell Line (PMID 25451575)
- the compound results in increased positive regulation of p38MAPK cascade, in Macrophages, Cell Line (PMID 25818598, 27568862)
- the compound results in increased positive regulation of p38MAPK cascade, in Sertoli Cells, Cells, Cultured (PMID 26686910)
- the compound results in increased positive regulation of p38MAPK cascade, in RAW 264.7 Cells (PMID 15832817, 29906494, 32187984)
- the compound results in increased positive regulation of p38MAPK cascade, in Aorta (PMID 27568862)
- the compound results in increased positive regulation of p38MAPK cascade, in Spleen (PMID 35833596)
- the compound results in increased positive regulation of p38MAPK cascade, in Lung (PMID 35616142)
- [the compound results in increased ubiquitination of TRAF6 protein] promotes the reaction [MAP2K6 protein affects positive regulation of p38MAPK cascade], in Macrophages, Cell Line (PMID 22925919)
- luteolin-7-O-glucuronide inhibits the reaction [the compound results in increased positive regulation of p38MAPK cascade], in RAW 264.7 Cells (PMID 32187984)
- Polystyrenes promotes the reaction [the compound results in increased positive regulation of p38MAPK cascade], in Spleen (PMID 35833596)
- Polystyrenes promotes the reaction [the compound results in increased positive regulation of p38MAPK cascade], in RAW 264.7 Cells (PMID 35833596)
- prolinedithiocarbamate inhibits the reaction [the compound results in increased positive regulation of p38MAPK cascade], in RAW 264.7 Cells (PMID 29906494)
- Resveratrol inhibits the reaction [the compound affects positive regulation of p38MAPK cascade], in Macrophages, Cell Line (PMID 22925919)
- Resveratrol inhibits the reaction [[the compound results in increased ubiquitination of TRAF6 protein] promotes the reaction [MAP2K6 protein affects positive regulation of p38MAPK cascade]], in Macrophages, Cell Line (PMID 22925919)
- Rotenone inhibits the reaction [the compound results in increased positive regulation of p38MAPK cascade], in RAW 264.7 Cells (PMID 29906494)
- [Selenium co-treated with Drugs, Chinese Herbal] inhibits the reaction [the compound results in increased positive regulation of p38MAPK cascade], in Cells, Cultured (PMID 24626144)
- tanshinone analog inhibits the reaction [the compound results in increased positive regulation of p38MAPK cascade], in RAW 264.7 Cells (PMID 29906494)
- baicalein inhibits the reaction [the compound results in increased positive regulation of peroxidase activity], in Lung (PMID 38664950)
- the compound results in increased positive regulation of peroxidase activity, in Lung (PMID 38664950)
- Copper inhibits the reaction [the compound results in increased positive regulation of phagocytosis], in Monocytes (PMID 27122238)
- Donepezil inhibits the reaction [the compound results in increased positive regulation of phagocytosis], in Neocortex (PMID 34874107)
- Donepezil inhibits the reaction [the compound results in increased positive regulation of phagocytosis], in Hippocampus (PMID 34874107)
- Drugs, Chinese Herbal inhibits the reaction [the compound results in increased positive regulation of phagocytosis], in Neocortex (PMID 34874107)
- Drugs, Chinese Herbal inhibits the reaction [the compound results in increased positive regulation of phagocytosis], in Hippocampus (PMID 34874107)
- the compound results in increased positive regulation of phagocytosis, in Monocytes (PMID 27122238)
- the compound results in increased positive regulation of phagocytosis, in Neocortex (PMID 34874107)
- the compound results in increased positive regulation of phagocytosis, in Hippocampus (PMID 34874107)
- beta-hydroxyisovalerylshikonin inhibits the reaction [the compound affects positive regulation of phosphatidylinositol 3-kinase signaling], in Microglia, Cell Line (PMID 24365262)
- the compound affects positive regulation of phosphatidylinositol 3-kinase signaling, in Microglia, Cell Line (PMID 24365262)
- citronellol inhibits the reaction [the compound results in increased positive regulation of prostaglandin biosynthetic process], in RAW 264.7 Cells (PMID 20506077)
- citronellol inhibits the reaction [[the compound results in increased positive regulation of prostaglandin biosynthetic process] which results in increased abundance of Dinoprostone], in RAW 264.7 Cells (PMID 20506077)
- geraniol inhibits the reaction [the compound results in increased positive regulation of prostaglandin biosynthetic process], in RAW 264.7 Cells (PMID 20506077)
- geraniol inhibits the reaction [[the compound results in increased positive regulation of prostaglandin biosynthetic process] which results in increased abundance of Dinoprostone], in RAW 264.7 Cells (PMID 20506077)
- linderalactone inhibits the reaction [[the compound results in increased positive regulation of prostaglandin biosynthetic process] which results in increased abundance of Dinoprostone], in RAW 264.7 Cells (PMID 37741124)
- linderalactone inhibits the reaction [[the compound results in increased positive regulation of prostaglandin biosynthetic process] which results in increased abundance of Dinoprostone], in Bone Marrow, Macrophages, Cells, Cultured (PMID 37741124)
- the compound results in increased positive regulation of prostaglandin biosynthetic process, in Macrophages, Cell Line (PMID 25818598)
- the compound results in increased positive regulation of prostaglandin biosynthetic process, in RAW 264.7 Cells (PMID 20506077)
- [the compound results in increased positive regulation of prostaglandin biosynthetic process] which results in increased abundance of Dinoprostone, in Macrophages, Cell Line (PMID 25818598)
- [the compound results in increased positive regulation of prostaglandin biosynthetic process] which results in increased abundance of Dinoprostone, in RAW 264.7 Cells (PMID 20506077, 37741124)
- [the compound results in increased positive regulation of prostaglandin biosynthetic process] which results in increased abundance of Dinoprostone, in Bone Marrow, Macrophages, Cells, Cultured (PMID 37741124)
- beta-hydroxyisovalerylshikonin inhibits the reaction [the compound affects positive regulation of prostaglandin secretion], in Microglia, Cell Line (PMID 24365262)
- the compound affects positive regulation of prostaglandin secretion, in Microglia, Cell Line (PMID 24365262)
- the compound affects positive regulation of prostaglandin secretion, in Macrophages, Cell Line (PMID 15733543)
- the compound results in increased positive regulation of prostaglandin secretion, in Astrocytes, Cells, Cultured (PMID 26691871)
- [the compound results in increased positive regulation of prostaglandin secretion] which results in increased abundance of Dinoprostone, in RAW 264.7 Cells (PMID 18981583)
- [the compound results in increased positive regulation of prostaglandin secretion] which results in increased secretion of Dinoprostone, in Astrocytes, Cells, Cultured (PMID 26691871)
- prosapogenin D methyl ester inhibits the reaction [[the compound results in increased positive regulation of prostaglandin secretion] which results in increased abundance of Dinoprostone], in RAW 264.7 Cells (PMID 18981583)
- pyrazolanthrone inhibits the reaction [the compound results in increased positive regulation of prostaglandin secretion], in Astrocytes, Cells, Cultured (PMID 26691871)
- pyrazolanthrone inhibits the reaction [[the compound results in increased positive regulation of prostaglandin secretion] which results in increased secretion of Dinoprostone], in Astrocytes, Cells, Cultured (PMID 26691871)
- SB 203580 inhibits the reaction [the compound results in increased positive regulation of prostaglandin secretion], in Astrocytes, Cells, Cultured (PMID 26691871)
- SB 203580 inhibits the reaction [[the compound results in increased positive regulation of prostaglandin secretion] which results in increased secretion of Dinoprostone], in Astrocytes, Cells, Cultured (PMID 26691871)
- U 0126 inhibits the reaction [the compound results in increased positive regulation of prostaglandin secretion], in Astrocytes, Cells, Cultured (PMID 26691871)
- U 0126 inhibits the reaction [[the compound results in increased positive regulation of prostaglandin secretion] which results in increased secretion of Dinoprostone], in Astrocytes, Cells, Cultured (PMID 26691871)
- Dichlorodiphenyl Dichloroethylene inhibits the reaction [[the compound co-treated with IFNG protein] results in increased positive regulation of prostaglandin secretion involved in immune response], in Macrophages, Cell Line (PMID 26748080)
- Dichlorodiphenyl Dichloroethylene inhibits the reaction [the compound results in increased positive regulation of prostaglandin secretion involved in immune response], in Macrophages, Cell Line (PMID 26748080)
- [the compound co-treated with IFNG protein] results in increased positive regulation of prostaglandin secretion involved in immune response, in Macrophages, Cell Line (PMID 26748080)
- the compound results in increased positive regulation of prostaglandin secretion involved in immune response, in Macrophages, Cell Line (PMID 26748080)
- N-(2-cyclohexyloxy-4-nitrophenyl)methanesulfonamide inhibits the reaction [the compound results in increased positive regulation of prostaglandin secretion involved in immune response], in Macrophages, Cell Line (PMID 26748080)
- [Curcumin binds to 4-bis(2-chloroethyl)aminobenzaldehyde] inhibits the reaction [the compound results in increased positive regulation of protein autophosphorylation], in RAW 264.7 Cells (PMID 33617879)
- [Curcumin binds to 4-bis(2-chloroethyl)aminobenzaldehyde] inhibits the reaction [[the compound results in increased positive regulation of protein autophosphorylation] which results in increased phosphorylation of STAT3 protein], in RAW 264.7 Cells (PMID 33617879)
- the compound results in increased positive regulation of protein autophosphorylation, in RAW 264.7 Cells (PMID 33617879)
- [the compound results in increased positive regulation of protein autophosphorylation] which results in increased phosphorylation of STAT3 protein, in RAW 264.7 Cells (PMID 33617879)
- citronellol inhibits the reaction [the compound results in increased positive regulation of protein import into nucleus], in RAW 264.7 Cells (PMID 20506077)
- citronellol inhibits the reaction [[the compound results in increased positive regulation of protein import into nucleus] which affects the localization of RELA protein], in RAW 264.7 Cells (PMID 20506077)
- geraniol inhibits the reaction [the compound results in increased positive regulation of protein import into nucleus], in RAW 264.7 Cells (PMID 20506077)
- geraniol inhibits the reaction [[the compound results in increased positive regulation of protein import into nucleus] which affects the localization of RELA protein], in RAW 264.7 Cells (PMID 20506077)
- the compound results in decreased positive regulation of protein import into nucleus, in Lung (PMID 23099361)
- [the compound results in decreased positive regulation of protein import into nucleus] which affects the localization of FOXO3 protein, in Lung (PMID 23099361)
- the compound results in increased positive regulation of protein import into nucleus, in RAW 264.7 Cells (PMID 20506077, 28906110, 29906494)
- the compound results in increased positive regulation of protein import into nucleus, in Microglia, Cell Line, Transformed (PMID 31299241)
- [the compound results in increased positive regulation of protein import into nucleus] which affects the localization of RELA protein, in RAW 264.7 Cells (PMID 20506077, 28906110, 29906494)
- [the compound results in increased positive regulation of protein import into nucleus] which affects the localization of RELA protein, in Microglia, Cell Line, Transformed (PMID 31299241)
- Plant Oils inhibits the reaction [the compound results in increased positive regulation of protein import into nucleus], in RAW 264.7 Cells (PMID 28906110)
- Plant Oils inhibits the reaction [[the compound results in increased positive regulation of protein import into nucleus] which affects the localization of RELA protein], in RAW 264.7 Cells (PMID 28906110)
- Quercetin inhibits the reaction [the compound results in decreased positive regulation of protein import into nucleus], in Lung (PMID 23099361)
- Quercetin inhibits the reaction [[the compound results in decreased positive regulation of protein import into nucleus] which affects the localization of FOXO3 protein], in Lung (PMID 23099361)
- tanshinone analog inhibits the reaction [the compound results in increased positive regulation of protein import into nucleus], in RAW 264.7 Cells (PMID 29906494)
- tanshinone analog inhibits the reaction [[the compound results in increased positive regulation of protein import into nucleus] which affects the localization of RELA protein], in RAW 264.7 Cells (PMID 29906494)
- 3-methylquercetin inhibits the reaction [the compound affects positive regulation of protein kinase B signaling], in Macrophages, Cell Line, Tumor (PMID 23774260)
- arvelexin analog inhibits the reaction [the compound results in increased positive regulation of protein kinase B signaling], in Blood, Macrophages, Cell Line (PMID 25451575)
- beta-hydroxyisovalerylshikonin inhibits the reaction [the compound affects positive regulation of protein kinase B signaling], in Microglia, Cell Line (PMID 24365262)
- DSF-27 compound inhibits the reaction [[the compound results in increased activity of SYK protein] which affects positive regulation of protein kinase B signaling], in Microglia, Cell Line (PMID 24486434)
- the compound affects positive regulation of protein kinase B signaling, in Macrophages, Cell Line, Tumor (PMID 23774260)
- the compound affects positive regulation of protein kinase B signaling, in Microglia, Cell Line (PMID 24365262)
- the compound affects positive regulation of protein kinase B signaling, in Macrophages, Cell Line (PMID 22925919)
- [the compound results in increased activity of SYK protein] which affects positive regulation of protein kinase B signaling, in Microglia, Cell Line (PMID 24486434)
- the compound results in increased positive regulation of protein kinase B signaling, in Blood, Macrophages, Cell Line (PMID 25451575)
- [the compound results in increased ubiquitination of TRAF6 protein] which affects positive regulation of protein kinase B signaling, in Macrophages, Cell Line (PMID 22925919)
- Resveratrol inhibits the reaction [the compound affects positive regulation of protein kinase B signaling], in Macrophages, Cell Line (PMID 22925919)
- Resveratrol inhibits the reaction [[the compound results in increased ubiquitination of TRAF6 protein] which affects positive regulation of protein kinase B signaling], in Macrophages, Cell Line (PMID 22925919)
- the compound results in increased positive regulation of protein localization to endosome, in RAW 264.7 Cells (PMID 25780039)
- [the compound results in increased positive regulation of protein localization to endosome] which affects the localization of IKBKE protein, in RAW 264.7 Cells (PMID 25780039)
- [the compound results in increased positive regulation of protein localization to endosome] which affects the localization of TBK1 protein, in RAW 264.7 Cells (PMID 25780039)
- [the compound results in increased positive regulation of protein localization to endosome] which affects the localization of TRAF3 protein, in RAW 264.7 Cells (PMID 25780039)
- 2'-hydroxyflavanone inhibits the reaction [the compound results in increased positive regulation of protein localization to nucleus], in RAW 264.7 Cells (PMID 32800949)
- 2'-hydroxyflavanone inhibits the reaction [[the compound results in increased positive regulation of protein localization to nucleus] which affects the localization of RELA protein modified form], in RAW 264.7 Cells (PMID 32800949)
- 8-oxoberberine inhibits the reaction [[the compound co-treated with Galactosamine] results in increased positive regulation of protein localization to nucleus], in Liver (PMID 35691465)
- 8-oxoberberine inhibits the reaction [[[the compound co-treated with Galactosamine] results in increased positive regulation of protein localization to nucleus] which affects the localization of RELA protein], in Liver (PMID 35691465)
- 8-oxoberberine promotes the reaction [[the compound co-treated with Galactosamine] results in increased positive regulation of protein localization to nucleus], in Liver (PMID 35691465)
- 8-oxoberberine promotes the reaction [[[the compound co-treated with Galactosamine] results in increased positive regulation of protein localization to nucleus] which affects the localization of NFE2L2 protein], in Liver (PMID 35691465)
- Berberine inhibits the reaction [[the compound co-treated with Galactosamine] results in increased positive regulation of protein localization to nucleus], in Liver (PMID 35691465)
- Berberine inhibits the reaction [[[the compound co-treated with Galactosamine] results in increased positive regulation of protein localization to nucleus] which affects the localization of RELA protein], in Liver (PMID 35691465)
- [Curcumin binds to 4-bis(2-chloroethyl)aminobenzaldehyde] inhibits the reaction [the compound results in increased positive regulation of protein localization to nucleus], in RAW 264.7 Cells (PMID 33617879)
- [Curcumin binds to 4-bis(2-chloroethyl)aminobenzaldehyde] inhibits the reaction [[the compound results in increased positive regulation of protein localization to nucleus] which affects the localization of STAT3 protein], in RAW 264.7 Cells (PMID 33617879)
- [the compound co-treated with Galactosamine] results in increased positive regulation of protein localization to nucleus, in Liver (PMID 35691465)
- [[the compound co-treated with Galactosamine] results in increased positive regulation of protein localization to nucleus] which affects the localization of NFE2L2 protein, in Liver (PMID 35691465)
- [[the compound co-treated with Galactosamine] results in increased positive regulation of protein localization to nucleus] which affects the localization of RELA protein, in Liver (PMID 35691465)
- the compound results in increased positive regulation of protein localization to nucleus, in RAW 264.7 Cells (PMID 32800949, 33617879)
- [the compound results in increased positive regulation of protein localization to nucleus] which affects the localization of RELA protein modified form, in RAW 264.7 Cells (PMID 32800949)
- [the compound results in increased positive regulation of protein localization to nucleus] which affects the localization of STAT3 protein, in RAW 264.7 Cells (PMID 33617879)
- Silymarin inhibits the reaction [[the compound co-treated with Galactosamine] results in increased positive regulation of protein localization to nucleus], in Liver (PMID 35691465)
- Silymarin inhibits the reaction [[[the compound co-treated with Galactosamine] results in increased positive regulation of protein localization to nucleus] which affects the localization of RELA protein], in Liver (PMID 35691465)
- Silymarin promotes the reaction [[the compound co-treated with Galactosamine] results in increased positive regulation of protein localization to nucleus], in Liver (PMID 35691465)
- Silymarin promotes the reaction [[[the compound co-treated with Galactosamine] results in increased positive regulation of protein localization to nucleus] which affects the localization of NFE2L2 protein], in Liver (PMID 35691465)
- [4-hydroxy-3-(4-(2-hydroxyphenyl)phenyl)-6-oxo-7H-thieno(2,3-b)pyridine-5-carbonitrile co-treated with the compound] results in increased positive regulation of protein serine/threonine kinase activity, in Heart (PMID 28096963)
- dorsomorphin inhibits the reaction [[4-hydroxy-3-(4-(2-hydroxyphenyl)phenyl)-6-oxo-7H-thieno(2,3-b)pyridine-5-carbonitrile co-treated with the compound] results in increased positive regulation of protein serine/threonine kinase activity], in Heart (PMID 28096963)
- the compound results in increased positive regulation of protein serine/threonine kinase activity, in Heart (PMID 28096963)

Compound: Lipopolysaccharides (MeSH D008070)
